Pathway figure: A genome-scale metabolic network reconstruction of extremely halophilic bacterium Salinibacter ruber
Paper: A genome-scale metabolic network reconstruction of extremely halophilic bacterium Salinibacter ruber. Maryam Bagheri, et al. PLoS One. 2019;14(5):e0216336. PMC6508672, F3

Caption: Reactions are coded by numbers in circles and described in . Critical reactions of the pathway i. e. those which are conducted by key enzymes are shown with numbers in white circles wherease others are circled in black. Comparison of the nessesary reactions of the pathway with those present in Salinibacter ruber DSM13855, suggests that this pathway can be present in Salinibacter’s metabolism. When these reactions where included in the reconstructed model, FBA analysis showed that it can carry out fluxes under low nutrition conditions.
